L-valine biosynthesis in Alcanivorax borkumensis (strain ATCC 700651 / DSM 11573 / NCIMB 13689 / SK2)

Class: Amino-acid biosynthesis

Sub-pathway: L-valine from pyruvate
Step 2 of 4: Ketol-acid reductoisomerase (NADP(+)), gene ilvC (ABO_0485), UniProt Q0VSB5, EC 1.1.1.86
  (2R)-2,3-dihydroxy-3-methylbutanoate + NADP(+) = (2S)-2-acetolactate + NADPH + H(+) [RHEA:22068]
  (2R,3R)-2,3-dihydroxy-3-methylpentanoate + NADP(+) = (S)-2-ethyl-2-hydroxy-3-oxobutanoate + NADPH + H(+) [RHEA:13493]
  Cofactors: Mg(2+)
  Evidence for the pathway: by sequence model
